(Gal)1 (GlcNAc)3 (LFuc)1 (Man)3 (Neu5Ac)1 (S)1 (Asn)1
KEGG glycan G12004

Properties:
Mass: 1775.6 (Asn)
Composition: (Gal)1 (GlcNAc)3 (LFuc)1 (Man)3 (Neu5Ac)1 (S)1 (Asn)1

Cross-references:
CCSD
GlyTouCan: G23142YD
JCGGDB: JCGG-STR029459
